mmu-miR-146a-3p
Mus musculus, miRTarBase

Content: experimentally tested microRNA to target interactions; genes are those of the organism named

Repressed targets with strong evidence (6):
- Camk2d (calcium/calmodulin-dependent protein kinase II, delta): Luciferase reporter assay, Microarray, qRT-PCR, Western blot; PMID 28383548
- Erbb4 (erb-b2 receptor tyrosine kinase 4): Immunoprecipitaion, Luciferase reporter assay, qRT-PCR, Western blot; PMID 27913625
- Irak1 (interleukin-1 receptor-associated kinase 1): EMSA, qRT-PCR, Western blot; PMID 26048146
- Notch1 (notch 1): Immunoprecipitaion, Luciferase reporter assay, qRT-PCR, Western blot; PMID 27913625
- Tgif1 (TGFB-induced factor homeobox 1): Luciferase reporter assay, Microarray, qRT-PCR, Western blot; PMID 28383548
- Traf6 (TNF receptor-associated factor 6): EMSA, qRT-PCR, Western blot; PMID 26048146
